Caption: Capecitabine metabolic pathway.
Paper: The conjugates of 5′-deoxy-5-fluorocytidine and hydroxycinnamic acids – synthesis, anti-pancreatic cancer activity and molecular docking studies. Marcin Cybulski, et al. RSC Adv. 2024 Apr 22;14(19):13129-13141. PMC11036175, F1
Pathway figure: Capecitabine metabolic pathway
